MNXR160422: Formation of 1-Oleoylglycerophosphocholine (Delta 9) by Phospholipase A2

Reaction: phosphatidylcholine(1+) (MNXM726687) + H2O (WATER) = 1-(9Z-octadecenoyl)-sn-glycero-3-phosphocholine (MNXM728252) + R total 2 position (MNXM739609)
Not balanced or not checked.
Compounds:
- phosphatidylcholine(1+) (MNXM726687; chebi:49183), C10H19NO8P*2, charge 1, SMILES [*]C(=O)OCC(COP(=O)(O)OCC[N+](C)(C)C)OC([*])=O
- H2O (WATER; mnx:WATER), H2O, charge 0, SMILES [H]O[H]
- 1-(9Z-octadecenoyl)-sn-glycero-3-phosphocholine (MNXM728252; chebi:28610), C26H52NO7P, charge 0, SMILES CCCCCCCC/C=C\CCCCCCCC(=O)OC[C@@H](O)COP(=O)([O-])OCC[N+](C)(C)C
- R total 2 position (MNXM739609; biggM:Rtotal2), CO2*, charge -1, SMILES [*]C(=O)[O-]

The same reaction in each source database:
- BiGG PCHOLOLE_HSPLA2 (Formation of 1-Oleoylglycerophosphocholine (Delta 9) by Phospholipase A2): H+ + R total 2 position + 1-Oleoylglycerophosphocholine (Delta 9) = H2O H2O + Phosphatidylcholine (homo sapiens)
